TSSC2 (Homo sapiens): relations recorded in Comparative Toxicogenomics Database

TSSC2 is affected by acrylamide [PMID 32763439]; bisphenol A [PMID 31601247]; fulvestrant [PMID 31601247]; sodium arsenite [PMID 29301061].